PEBP1, phosphatidylethanolamine binding protein 1 (Homo sapiens)

Lipid-related gene in the LIPID MAPS Proteome Database (LMP001830). Gene ID 5037. UniProt P30086.

Synonyms: HCNP; HCNPpp; HEL-210; HEL-S-34; PBP; PEBP; PEBP-1; RKIP
Map Location: 12q24.23
Function: Binds ATP, opioids and phosphatidylethanolamine. Has lower affinity for phosphatidylinositol and phosphatidylcholine. Serine protease inhibitor which inhibits thrombin, neuropsin and chymotrypsin but not trypsin, tissue type plasminogen activator and elastase (By similarity). Inhibits the kinase activity of RAF1 by inhibiting its activation and by dissociating the RAF1/MEK complex and acting as a competitive inhibitor of MEK phosphorylation. {ECO:0000250, ECO:0000269 PubMed:18294816}.
Function: HCNP may be involved in the function of the presynaptic cholinergic neurons of the central nervous system. HCNP increases the production of choline acetyltransferase but not acetylcholinesterase. Seems to be mediated by a specific receptor (By similarity). {ECO:0000250}.
Similarity: Belongs to the phosphatidylethanolamine-binding protein family. {ECO:0000305}.
Subcellular Location: Cytoplasm {ECO:0000250}.
Subunit: Has a tendency to form dimers by disulfide cross-linking (By similarity). Interacts with RAF1 and this interaction is enhanced if RAF1 is phosphorylated on residues 'Ser-338', 'Ser- 339', 'Tyr-340' and 'Tyr-341'. Interacts with ALOX15; in response to IL13/interleukin-13, prevents the interaction of PEBP1 with RAF1 to activate the ERK signaling cascade. {ECO:0000250, ECO:0000269 PubMed:10490027, ECO:0000269 PubMed:18294816, ECO:0000269 PubMed:21831839}.
GO function: ATP binding (IEA); enzyme binding (IPI); phosphatidylethanolamine binding (TAS); poly(A) RNA binding (IDA); protein kinase binding (IPI); serine-type endopeptidase inhibitor activity (IEA)
GO component: cytoplasm (IEA); extracellular vesicular exosome (IDA); nucleus (IDA)
Domains: Phosphatidylethanolamine-binding protein PEBP; Phosphatidylethanolamine-binding, conserved site